Organism: Paraburkholderia phymatum (strain DSM 17167 / CIP 108236 / LMG 21445 / STM815) (Burkholderia phymatum)

Sub-pathway: L-arginine from L-ornithine and carbamoyl phosphate
Step 2 of 3: Argininosuccinate synthase, gene argG (Bphy_5499), UniProt B2JP23, EC 6.3.4.5
  L-citrulline + L-aspartate + ATP = 2-(N(omega)-L-arginino)succinate + AMP + diphosphate + H(+) [RHEA:10932]
  Location: Cytoplasm
  Evidence for the pathway: by sequence model
Step 3 of 3: Argininosuccinate lyase, gene argH (Bphy_2183), UniProt B2JEP3, EC 4.3.2.1
  2-(N(omega)-L-arginino)succinate = fumarate + L-arginine [RHEA:24020]
  Location: Cytoplasm
  Evidence for the pathway: by sequence model

Sub-pathway: N(2)-acetyl-L-ornithine from L-glutamate
Step 2 of 4: Acetylglutamate kinase, gene argB (Bphy_0064), UniProt B2JJX2, EC 2.7.2.8
  N-acetyl-L-glutamate + ATP = N-acetyl-L-glutamyl 5-phosphate + ADP [RHEA:14629]
  Location: Cytoplasm
  Function: Catalyzes the ATP-dependent phosphorylation of N-acetyl-L-glutamate.
  Evidence for the pathway: by sequence model

Pathway: L-arginine biosynthesis (amino-acid biosynthesis) in Paraburkholderia phymatum (strain DSM 17167 / CIP 108236 / LMG 21445 / STM815) (Burkholderia phymatum).
